Pathway figure: Erectile dysfunction
Paper: Erectile dysfunction. Faysal A. Yafi, et al. Nat Rev Dis Primers. ;2:16003-16003. PMC5027992, F3
Automatic matches of the figure's words to Homo sapiens gene names (unchecked): RHOA, ROCK1, ROCK2, ATP8A2, MLC1, MYLK, MYLK2, MYLK3

Caption: a | Ca2+ influx into cells is regulated by noradrenaline signalling and levels of inositol-1,4,5-trisphosphate (Ins(1,4,5)P3, which is produced from phosphatidylinositol-4,5-bisphosphate (PtdIns(4,5)P2) by phospholipase C) in the cells; increased intracellular Ca2+ binds to calmodulin, facilitating the formation of the calmodulin–myosin light chain kinase (MLCK) complex. This leads to the phosphorylation of MLC, resulting in smooth muscle contraction and a flaccid penis. Noradrenaline signalling also inhibits adenylyl cyclase and modulates the RHO-associated protein kinase (ROCK) pathway, which increases the sensitivity of MLC to Ca2+, a process negatively regulated by testosterone. Endothelins and prostaglandins from the endothelium also trigger an increase in intracellular Ca2+ to promote smooth muscle contraction. b | When the smooth muscle is contracted, inflow of blood through the cavernous artery is minimal, and blood outflows freely through the subtunical venular plexus. ER, endoplasmic reticulum; MLCP, myosin light chain phosphatase.
